lacinilene C biosynthesis

3 reactions in ModelSEED biochemistry, ordered through shared intermediates.

1. 2-trans,6-trans-Farnesyl-diphosphate diphosphate-lyase (cyclizing, (+)-delta-cadinene-forming) (rxn01661): Farnesyldiphosphate => PPi + (+)-delta-Cadinene. EC 4.2.3.13
2. RXN-9186.c (rxn25430): (+)-delta-Cadinene => 2,7-dihydroxycadalene
3. RXN-9187.c (rxn25431): 2,7-dihydroxycadalene <=> lacinilene C

Classes: Terpenoid Biosynthesis; Secondary Metabolite Biosynthesis